Natural Bioactive Compounds as Potential Browning Agents in White Adipose Tissue
Natural Bioactive Compounds as Potential Browning Agents in White Adipose Tissue. Youngshim Choi, et al. Pharm Res. ;38(4):549-567. PMC8082541, F1

A schematic of potential mechanisms for natural agent-induced adipose browning. Many natural bioactive compounds appear to induce UCP-1-mediated adipose browning via several signaling pathways known to promote UCP-1 transcription and mitochondrial oxidation in WAT. The signaling pathways involved in the up-regulation of UCP-1 and its transcriptional regulators are shown. Some bioactive compounds appear to induce adipose browning by activating the AMPK/SIRT1/PGC-1α pathway directly or indirectly. Activation of AMPK can promote mitochondrial bioenergetics by turning on PGC-1α transcription, directly phosphorylating PGC-1α, or activating PGC-1α in a SIRT1-dependent manner. SIRT1 activates PGC-1α through deacetylation. The transcription coregulator PRDM16 can interact with PGC-1α and PPARα/γ to promote UCP-1 expression. Some bioactive compounds likely induce adipose browning by stimulating TRPM8, β3-AR receptor, or TGR5, which can lead to the activation of multiple PKA-dependent signaling pathways, including those through p38 MARP, CREB, and T3. Ac, acetylation; AC, adenylyl cyclase; AMPK, 5’ AMP-activated protein kinase; ArtC, artepillin C; ATF2, activating transcription factor 2; β3-AR, beta-3 adrenergic receptor; C3G, cyanidin-3-O-β-glucoside; CREB, cAMP-response element binding protein; Dio2, iodothyronine deiodinase 2; EPI, (−)-epicatechin; LCA, lithocholic acid; P, phosphorylation; PGC-1α, peroxisome proliferator-activated receptor γ (PPARγ) co-activator-1α; PKA, protein kinase A; PKC, protein kinase C; PRDM16, PR domain zinc finger protein 16; RSV, resveratrol; SIRT1, sirtuin-1; TGR5, Takeda G protein-coupled receptor 5; TR, thyroid hormone receptor; TRPM8, transient receptor potential cation channel subfamily M member 8; TRPV1, transient receptor potential cation channel subfamily V member 1; UCP-1, uncoupling protein-1.

Candidate Homo sapiens genes, from OCR of the figure and alias matching: TRPV1, SIRT1, PRDM16, PPARA, TRPM8, ATF2, DIO2, UCP1
